Organism: Psychrobacter cryohalolentis (strain ATCC BAA-1226 / DSM 17306 / VKM B-2378 / K5)

Member: Bifunctional protein GlmU, gene glmU (Pcryo_2396), UniProt Q1Q830, EC 2.7.7.23, 2.3.1.157
  alpha-D-glucosamine 1-phosphate + acetyl-CoA = N-acetyl-alpha-D-glucosamine 1-phosphate + CoA + H(+) [RHEA:13725]
  N-acetyl-alpha-D-glucosamine 1-phosphate + UTP + H(+) = UDP-N-acetyl-alpha-D-glucosamine + diphosphate [RHEA:13509]
  Cofactors: Mg(2+)
  Location: Cytoplasm
  Function: Catalyzes the last two sequential reactions in the de novo biosynthetic pathway for UDP-N-acetylglucosamine (UDP-GlcNAc). The C-terminal domain catalyzes the transfer of acetyl group from acetyl coenzyme A to glucosamine-1-phosphate (GlcN-1-P) to produce N-acetylglucosamine-1-phosphate (GlcNAc-1-P), which is converted into UDP-GlcNAc by the transfer of uridine 5-monophosphate (from uridine 5-triphosphate), a reaction catalyzed by the N-terminal domain.
  Evidence for the pathway: by sequence model
Member: UDP-3-O-acylglucosamine N-acyltransferase, gene lpxD (Pcryo_1707), UniProt Q1QA19, EC 2.3.1.191
  a UDP-3-O-[(3R)-3-hydroxyacyl]-alpha-D-glucosamine + a (3R)-hydroxyacyl-[ACP] = a UDP-2-N,3-O-bis[(3R)-3-hydroxyacyl]-alpha-D-glucosamine + holo-[ACP] + H(+) [RHEA:53836]
  Function: Catalyzes the N-acylation of UDP-3-O-acylglucosamine using 3-hydroxyacyl-ACP as the acyl donor. Is involved in the biosynthesis of lipid A, a phosphorylated glycolipid that anchors the lipopolysaccharide to the outer membrane of the cell.
  Evidence for the pathway: by sequence model

Pathway: LPS lipid A biosynthesis (bacterial outer membrane biogenesis) in Psychrobacter cryohalolentis (strain ATCC BAA-1226 / DSM 17306 / VKM B-2378 / K5).
